Envudeucitinib
KEGG drug group DG03351

Members:
- D13123  Envudeucitinib (USAN/INN)
- D13124  Envudeucitinib hydrochloride (USAN)
